Foxo1: innate immunity interactions
Curated in InnateDB. Organism: Mus musculus.

Foxo1 physically associates with Adipoq promoter (physical association; Adipoq DNA). chromatin immunoprecipitation assay, fibroblast, embryonic fibroblast cell line, PMID 24291305
Foxo1 physically associates with Ccr7 gene (physical association; Ccr7 DNA). chromatin immunoprecipitation assay, effector T cell, spleen, PMID 23932570
Foxo1 physically associates with Il7r gene (physical association; Il7r DNA). chromatin immunoprecipitation assay, effector T cell, spleen, PMID 23932570
Foxo1 physically associates with Retn promoter (physical association; Retn DNA). chromatin immunoprecipitation assay, fibroblast, embryonic fibroblast cell line, PMID 24291305
Foxo1 physically associates with Tcf7 gene (physical association; Tcf7 DNA). chromatin immunoprecipitation assay, effector T cell, spleen, PMID 23932570